Reaction: L-proline (MNXM114) + L-arginine (MNXM739527) = Arg-Pro (MNXM1368505) + H(+) (MNXM1) + H2O (WATER)
Mass and charge balanced.
Compounds:
- L-proline (MNXM114; chebi:60039), C5H9NO2, charge 0, SMILES O=C([O-])[C@@H]1CCC[NH2+]1
- L-arginine (MNXM739527; chebi:32682), C6H15N4O2, charge 1, SMILES NC(=[NH2+])NCCC[C@H]([NH3+])C(=O)[O-]
- Arg-Pro (MNXM1368505; sabiorkM:26149), C11H21N5O3, charge 0, SMILES N=C(N)NCCCC(N)C(=O)N1CCCC1C(=O)O
- H(+) (MNXM1; mnx:PROTON), H, charge 1, SMILES [H+]
- H2O (WATER; mnx:WATER), H2O, charge 0, SMILES [H]O[H]

The same reaction in each source database:
- SABIO-RK: H2O + Arg-Pro = L-Arginine + L-Proline

Names: Xaa-Pro dipeptidase
EC numbers: 3.4.13.9 (Xaa-Pro dipeptidase)
Source identifiers: SABIO-RK 11276
MetaNetX MNXR130373
